Possible Homo sapiens genes, matched automatically to the figure's text: TYW3, TYW5, TYW1

Caption: A schematic showing the biosynthetic pathway of OHyW in wild type cancer cells (blue area) and taxol resistant strains (red area).
Paper: The nature of the modification at position 37 of tRNAPhe correlates with acquired taxol resistance. Yu Pan, et al. Nucleic Acids Res. 2021 Jan 11;49(1):38-52. PMC7797046, F5
Pathway figure: Schematic showing the biosynthetic pathway of OHyW in wild type cancer cells (blue area) and taxol resistant strains (red area)
